serine protease inhibitor Kazal-type 5
KEGG ortholog K23420
Symbol: SPINK5

Diseases
* Netherton syndrome (H00671)

Functional classification
* KEGG Orthology (KO) > Brite Hierarchies > Protein families: metabolism > Peptidases and inhibitors
* Peptidases and inhibitors > Peptidase inhibitors > Family I1: Kazal family

Genes in model organisms
* Homo sapiens (human): SPINK5
* Mus musculus (house mouse): Spink5
* Rattus norvegicus (rat): Spink5

Cross-references
* GO: 0004867

References
* Magert HJ et al. LEKTI, a novel 15-domain type of human serine proteinase inhibitor. J Biol Chem 274:21499-502 (1999) doi:10.1074/jbc.274.31.21499
